Relations of Homo sapiens VWA3B in Comparative Toxicogenomics Database, through Pathway Commons

VWA3B is affected by Arsenic [PMID 25304211]; aflatoxin B1 [PMID 27153756, 30157460]; benzo[a]pyrene [PMID 27901495]; bisphenol A [PMID 31601247]; copper(II) sulfate [PMID 19549813]; fulvestrant [PMID 31601247]; ivermectin [PMID 32959892]; zoledronic acid [PMID 24714768].